The 7 TMS Domain-containing Protein (7DCP) Family (TC 9.B.313)
============================================================

Transporter Classification Database family. Class 9: Incompletely Characterized Transport Systems; subclass 9.B: Putative transport proteins.

The 7 TMS Cir5 Domain-containing Protein (7DCP) Family The members of the 7DCP family usually contain about 400 aas (350 - 450 aas) with 7 TMSs, although some appear to be smaller and have 5 or 6 TMSs, possibly due to incomplete sequences. These domains can be present as fusion domains in other proteins such as MFS (FucP-like; see 2.A.1.7.25) proteins, and enzymes such as aminotransferases. When they are fused to other protein domains, they are usually the N-terminal domain. Their functions do not seem to be known, and CDD does not identify these proteins/domains although this is a huge family of eukaryotic proteins. Members are numberous and are present primarily in fungi (Kulkarni et al. 2005).